Relations of Homo sapiens MIR195 in Comparative Toxicogenomics Database, through Pathway Commons

MIR195 is affected by 17beta-hydroxy-5alpha-androstan-3-one [PMID 25846647]; Carbon [PMID 26068961]; Resveratrol [PMID 25605016]; Zinc deficiency [PMID 22171008]; chromium(6+) [PMID 35101437]; hydrogen peroxide [PMID 26339600]; paraquat [PMID 23807224, 25314302, 29071302]; progesterone [PMID 22950660]; rotenone [PMID 23807224]; sodium arsenite [PMID 34032870].